Pathway: pyruvate fermentation to lactate
Organism: Streptococcus equinus (Streptococcus bovis)

Class: Fermentation

Sub-pathway: (S)-lactate from pyruvate
Step 1 of 1: L-lactate dehydrogenase, gene ldh, UniProt Q59828, EC 1.1.1.27
  (S)-lactate + NAD(+) = pyruvate + NADH + H(+) [RHEA:23444]
  Regulation: Allosterically activated by fructose 1,6-bisphosphate (FBP).
  Location: Cytoplasm
  Evidence for the pathway: by sequence model
